MNXR159059: Acetyl CoA C acyltransferase cis tetradec 7 enoyl CoA

Reaction: 3 oxo 9Z hexadecenyl CoA + CoA = acetyl-CoA + a tetradecenoyl-CoA (n-C14:1CoA)
Not balanced or not checked.

The same reaction in each source database:
- BiGG KAT21 (Acetyl CoA C acyltransferase cis tetradec 7 enoyl CoA): Acetyl-CoA + Tetradecenoyl-CoA (n-C14:1CoA) = Coenzyme A + 3 oxo  9Z  hexadecenyl CoA
